Reaction: a bacteriochlorophyllide d + 2 S-adenosyl-L-methionine + H2O = a bacteriochlorophyllide f + 2 5'-deoxyadenosine + 2 H(+) + 2 L-methionine
Mass and charge balanced.
Compounds:
- a bacteriochlorophyllide d (MNXM1096769; metacycM:Bacteriochlorophyllide-d), C33H29MgN4O4*3, charge -2, SMILES [*]CC1=C2C(=O)[CH-]C3=C2N2C1=CC1=N4C(=CC5=C(C(C)O)C(C)=C6C=C7[C@@H](C)[C@H](CCC(=O)[O-])C3=N7~[Mg]2~4N65)C(C)=C1CC([*])[*]
- S-adenosyl-L-methionine (MNXM1363767; chebi:59789), C15H23N6O5S, charge 1, SMILES C[S+](CC[C@H]([NH3+])C(=O)[O-])C[C@H]1O[C@@H](N2C=NC3=C2N=CN=C3N)[C@H](O)[C@@H]1O
- H2O (WATER; mnx:WATER), H2O, charge 0, SMILES [H]O[H]
- a bacteriochlorophyllide f (MNXM1096770; metacycM:Bacteriochlorophyllide-f), C33H27MgN4O5*3, charge -2, SMILES [*]CC1=C2C(=O)[CH-]C3=C2N2C1=CC1=N4C(=CC5=C(C(C)O)C(C)=C6C=C7[C@@H](C)[C@H](CCC(=O)[O-])C3=N7~[Mg]2~4N65)C(C=O)=C1CC([*])[*]
- 5'-deoxyadenosine (MNXM1103313; chebi:17319), C10H13N5O3, charge 0, SMILES C[C@H]1O[C@@H](N2C=NC3=C2N=CN=C3N)[C@H](O)[C@@H]1O
- H(+) (MNXM1; mnx:PROTON), H, charge 1, SMILES [H+]
- L-methionine (MNXM738804; chebi:57844), C5H11NO2S, charge 0, SMILES CSCC[C@H]([NH3+])C(=O)[O-]

The same reaction in each source database:
- MetaCyc: 2 S-adenosyl-L-methionine + a bacteriochlorophyllide d + H2O => a bacteriochlorophyllide f + 2 5'-deoxyadenosine + 2 L-methionine + 2 H+

Names: bacteriochlorophyllide c C-7(1)-hydroxylase
EC numbers: 1.17.98.2 (bacteriochlorophyllide c C-7(1)-hydroxylase)
Source identifiers: MetaCyc RXN-18422
MetaNetX MNXR163933
